eburnamonine
Homo sapiens, Comparative Toxicogenomics Database, MeSH C016422

Eburnamonine results in decreased activity of protein:
- KCNH2 (PMID 28551711)

Interactions in context:
- eburnamonine promotes the reaction [5-methylfurtrethonium binds to CHRM2 protein] (PMID 9224827)
- eburnamonine promotes the reaction [Acetylcholine binds to CHRM2 protein] (PMID 9224827)
- eburnamonine promotes the reaction [Bethanechol binds to CHRM2 protein] (PMID 9224827)
- eburnamonine promotes the reaction [Carbachol binds to CHRM2 protein] (PMID 9224827)
- eburnamonine promotes the reaction [furtrethonium binds to CHRM2 protein] (PMID 9224827)
- eburnamonine promotes the reaction [oxotremorine M binds to CHRM2 protein] (PMID 9224827)
- eburnamonine promotes the reaction [Pilocarpine binds to CHRM2 protein] (PMID 9224827)
- eburnamonine promotes the reaction [Acetylcholine binds to CHRM4 protein] (PMID 9224827)
- eburnamonine promotes the reaction [Pilocarpine binds to CHRM4 protein] (PMID 9224827)
